# Nmt2, N-myristoyltransferase 2 (Mus musculus)

Lipid-related gene in the LIPID MAPS Proteome Database (LMP002744). Gene ID 18108. UniProt Q3THR4, Q8CFK1.

Synonyms: A930001K02Rik; AI605445; AU044698; hNMT-2
Map Location: 2 A1 2
Catalytic Activity: Tetradecanoyl-CoA + glycylpeptide = CoA + N- tetradecanoylglycylpeptide.
Function: Adds a myristoyl group to the N-terminal glycine residue of certain cellular proteins.
Similarity: Belongs to the NMT family.
GO function: glycylpeptide N-tetradecanoyltransferase activity (ISA)
GO process: N-terminal peptidyl-glycine N-myristoylation (ISA); N-terminal protein myristoylation (TAS)
GO component: cytoplasm (TAS)
Domains: Acyl-CoA N-acyltransferase; Myristoyl-CoA:protein N-myristoyltransferase; Myristoyl-CoA:protein N-myristoyltransferase, C-terminal; Myristoyl-CoA:protein N-myristoyltransferase, N-terminal; Myristoyl-CoA:protein N-myristoyltransferase, conserved site